Organism: Homo sapiens
Location: Cell membrane; Multi-pass membrane protein
General function: Involved in G-protein coupled receptor protein signaling pathway
Specific function: Receptor for chemokines SCYA27 and SCYA28. Subsequently transduces a signal by increasing the intracellular calcium ions level and stimulates chemotaxis in a pre-B cell line
Domains: 7tm_1 (PF00001)

Associated metabolites:
Calcium

Gene Ontology:
Component: cell part; membrane part; intrinsic to membrane; integral to membrane
Function: c-c chemokine receptor activity; chemokine receptor activity; g-protein chemoattractant receptor activity; peptide receptor activity, g-protein coupled; peptide receptor activity; receptor activity; signal transducer activity; molecular transducer activity
Process: cell surface receptor linked signaling pathway; g-protein coupled receptor protein signaling pathway; signaling pathway; signaling

References:
PMID 15489334, PMID 18187866, PMID 10781587, PMID 10975800, PMID 10725696, PMID 10725697, PMID 7851889

Protein: C-C chemokine receptor type 10 (gene CCR10, UniProt P46092, HMDBP07573, locus 17q21.1-q21.3); also called C-C CKR-10, CC-CKR-10, CCR-10, G-protein coupled receptor 2